5-methylthiopentylhydroximoyl-glutathione (cpd23393) in ModelSEED biochemistry

formula C16H27N4O7S2, charge -1, mass 452.0; SMILES CSCCCC/C(=N/O)SC[C@H](NC(=O)CC[C@H]([NH3+])C(=O)[O-])C(=O)NCC(=O)[O-]; InChIKey YQUHLDHXDRTWFY-BUJFJAHTSA-M

Synonyms: (E)-1-(glutathion-S-yl)-N-hydroxy-omega-(methylsulfanyl)pentan-1-imine; (Z)-1-(glutathion-S-yl)-N-hydroxy-omega-(methylsulfanyl)pentan-1-imine

MetaCyc CPD-12393

Formed in:
- GSH + 5-methylthiopentanonitrile oxide => H2O + 5-methylthiopentylhydroximoyl-glutathione (rxn21812)
- O2 + GSH + 5-Methylthiopentanaldoxime + Reduced flavin <=> 2 H2O + H+ + Flavin + 5-methylthiopentylhydroximoyl-glutathione (rxn44363)
Consumed in:
- H2O + 5-methylthiopentylhydroximoyl-glutathione <=> L-Glutamate + 5-methylthiopentylhydroximoyl-cysteinylglycine (rxn21820)